A pathway curated in 1 organisms.

Members:
- 3-(3-hydroxydecanoyloxy)decanoate synthase (EC 2.3.1.-), 1 protein: 2 (3R)-hydroxydecanoyl-[ACP] + H2O = (3R)-3-[(3R)-3-hydroxydecanoyloxy]decanoate + 2 holo-[ACP] + H(+)
- Rhamnolipids biosynthesis 3-oxoacyl-[acyl-carrier-protein] reductase (EC 1.1.1.100), 1 protein: a (3R)-hydroxyacyl-[ACP] + NADP(+) = a 3-oxoacyl-[ACP] + NADPH + H(+)

Pathway: rhamnolipid biosynthesis (lipid metabolism).
